SUP5 (SGD:S000006783)
Organism: Saccharomyces cerevisiae S288C
Type: Gene Ontology causal activity model

Annotated activities:
- SUP5 acts in translational elongation [PMID 9023104]
- SUP5 has triplet codon-amino acid adaptor activity [PMID 9023104]
Other statements:
- SUP5 (located in cytosol) [PMID 9023104]